MNXR103323: Carnitine fatty-acyl transferase

Reaction: (R)-carnitine + pentadecanoyl-CoA = CoA + Pendtadenoyl carnitine
Mass and charge balanced.
Compounds:
- (R)-carnitine (MNXM1105737; chebi:16347), C7H15NO3, charge 0, SMILES C[N+](C)(C)C[C@H](O)CC(=O)[O-]
- pentadecanoyl-CoA (MNXM1370960; chebi:74309), C36H60N7O17P3S, charge -4, SMILES CCCCCCCCCCCCCCC(=O)SCCNC(=O)CCNC(=O)[C@H](O)C(C)(C)COP(=O)([O-])OP(=O)([O-])OC[C@H]1O[C@@H](N2C=NC3=C2N=CN=C3N)[C@H](O)[C@@H]1OP(=O)([O-])[O-]
- CoA (MNXM727276; chebi:57287), C21H32N7O16P3S, charge -4, SMILES CC(C)(COP(=O)([O-])OP(=O)([O-])OC[C@H]1O[C@@H](N2C=NC3=C2N=CN=C3N)[C@H](O)[C@@H]1OP(=O)([O-])[O-])[C@@H](O)C(=O)NCCC(=O)NCCS
- Pendtadenoyl carnitine (MNXM8995; biggM:ptdcacrn), C22H43NO4, charge 0, SMILES CCCCCCCCCCCCCCC(=O)O[C@@H](CC(=O)[O-])C[N+](C)(C)C

The same reaction in each source database:
- BiGG PTDCACRNCPT1 (Carnitine fatty-acyl transferase): Coenzyme A + Pendtadenoyl carnitine = L-Carnitine + Pentadecanoyl Coenzyme A
- BiGG PTDCACRNCPT2 (Pentadecanoate transport into the mitochondria): L-Carnitine + Pentadecanoyl Coenzyme A = Coenzyme A + Pendtadenoyl carnitine
